SLC37A4
Organism: Homo sapiens
Identifier: O43826
Protein name: Glucose-6-phosphate exchanger SLC37A4

Regulation collected from pathway and interaction resources:
1. FOXO1 (Forkhead box protein O1) induces transcription of SLC37A4 [ExTRI, KEGG, NTNU.Curated; PMID 14597389]
2. NR3C1 (Glucocorticoid receptor) induces transcription of SLC37A4 [ExTRI, NTNU.Curated; PMID 14597389]
3. Transcription factors without a cited paper, each regulates transcription of SLC37A4: HNF4A [KEGG, PAZAR, DoRothEA confidence D]
4. Binding partners, no direction known: FOXO3 [KEGG]; FOXO6 [KEGG]

Intercellular roles and location: extracellular, intracellular, receptor, transmembrane, transporter